MNXR202567: reaction in the MetaNetX namespace

Reaction: (9Z)-octadecenoate + H(+) + 2-(8Z,11Z,14Z-eicosatrienoyl)-sn-glycero-3-phospho-1D-myo-inositol = 1-(9Z-octadecenoyl)-2-(8Z,11Z,14Z-eicosatrienoyl)-sn-glycero-3-phospho-1D-myo-inositol + H2O
Mass and charge balanced.

The same reaction in each source database:
- Rhea 76983: 1-(9Z-octadecenoyl)-2-(8Z,11Z,14Z-eicosatrienoyl)-sn-glycero-3-phospho-1D-myo-inositol + H2O = 2-(8Z,11Z,14Z-eicosatrienoyl)-sn-glycero-3-phospho-1D-myo-inositol + (9Z)-octadecenoate + H(+)
